Pathway: D-glycero-D-manno-heptose 7-phosphate biosynthesis
Organism: Escherichia coli O6:K15:H31 (strain 536 / UPEC)

Class: Carbohydrate biosynthesis

Sub-pathway: D-glycero-alpha-D-manno-heptose 7-phosphate and D-glycero-beta-D-manno-heptose 7-phosphate from sedoheptulose 7-phosphate
Step 1 of 1: Phosphoheptose isomerase, gene gmhA (ECP_0252), UniProt Q0TL93, EC 5.3.1.28
  2 D-sedoheptulose 7-phosphate = D-glycero-alpha-D-manno-heptose 7-phosphate + D-glycero-beta-D-manno-heptose 7-phosphate [RHEA:27489]
  Cofactors: Zn(2+)
  Location: Cytoplasm
  Function: Catalyzes the isomerization of sedoheptulose 7-phosphate in D-glycero-D-manno-heptose 7-phosphate.
  Evidence for the pathway: by sequence model
